Possible Drosophila melanogaster genes, matched automatically to the figure's text: par, AIF, DNaseII, Ddr

Caption: An illustration of an embryo at ES 13 (left) and an enlargement of a dying PGC (right), featuring the molecular model of PGC death. Purple arrows indicate translocations from one cellular compartment to another, while black arrows indicate signaling. PGCs that remain in the midline experience high somatic Wunens (LPP) activity, which may induce LMP and the release of lysosomal hydrolases, including DNase II, CathB and CathL (See the Discussion for more details about a possible link between the Wunens and LMP). The release of CathB, L from the lysosomes might promote the initial release of AIF from the mitochondria as was reported (dashed arrow). AIF then, together with CypA, promotes the translocation of DNase II to the nucleus, presumably as a CypA-AIF-DNase II complex. In the nucleus, DNase II cleaves the DNA, leading to PARP-1 activation, which in turn generates PAR. PAR modifies proteins both in and outside the nucleus, activating the DDR and promoting massive release of AIF from the mitochondria, respectively. This positive feedback amplification loop between DNase II and PARP-1 (mediated by AIF and PAR, respectively), activates the ATR/Chk1 branch of the DDR (presumably to a critical threshold), ultimately leading to PGC death.
Paper: DNase II mediates a parthanatos-like developmental cell death pathway in Drosophila primordial germ cells. Lama Tarayrah-Ibraheim, et al. Nat Commun. 2021;12:2285. PMC8052343, F10
Pathway figure: An integrated model of the developmental form of PGC death by parthanatos
